# FERMT3
Organism: Homo sapiens
Identifier: Q86UX7
Protein name: Fermitin family homolog 3

Regulation collected from pathway and interaction resources:
1. PRKCA (Protein kinase C alpha type) activates FERMT3 [PhosphoSite, SIGNOR, iPTMnet; PMID 25609252, 32730588]
2. AR (Androgen receptor) regulates transcription of FERMT3 [HTRIdb; PMID 20610535]
3. E2F4 (Transcription factor E2F4) regulates transcription of FERMT3 [HTRIdb; PMID 17531812]
4. FOXP3 (Forkhead box protein P3) regulates transcription of FERMT3 [HTRIdb; PMID 20554955]
5. hsa-miR-4792 targets the mRNA of FERMT3 [miRTarBase; PMID 32183929]
6. Phosphorylation at Ser484 by PRKCA [PhosphoSite, SIGNOR; PMID 25609252]
7. Binding partners, no direction known: EXOSC10 [HPRD, SPIKE; PMID 15231747]

Intercellular roles and location: ecm, extracellular, intracellular, intracellular intercellular related